# GALR1
Organism: Homo sapiens
Protein name: Galanin receptor type 1

Ligands in cell-cell communication lists:
1. GAL (Galanin peptides): listed by Baccin 2019 (via LIANA), CellChatDB (via LIANA), CellChatDB v2, CellPhoneDB (via LIANA), CellPhoneDB v5, CellTalkDB, Cellinker (via LIANA), ConnectomeDB2025, EMBRACE (via LIANA), Guide to Pharmacology (via LIANA), HPMR (via LIANA), LIANA consensus, LRdb, NicheNet v1, NicheNet v2, OmniPath ligrecextra, Pavlicev 2017, Qiao 2014, Ramilowski 2015, connectomeDB2020, iTALK; GALANIN signalling; secreted signaling; KEGG: hsa04080; Signaling by Galanin; ligand-receptor; secreted ligand; literature supported; stimulation; PMID 11481429, 10689365, 9168941, 9685625, 9808667, 9880084, 7524088, 11600206, 8617199, 24517231, 9722565, 35594396
2. GALP (Galanin-like peptide): listed by Baccin 2019 (via LIANA), CellChatDB (via LIANA), CellChatDB v2, CellPhoneDB (via LIANA), CellPhoneDB v5, CellTalkDB, Cellinker (via LIANA), ConnectomeDB2025, EMBRACE (via LIANA), LIANA consensus, LRdb, NicheNet v1, NicheNet v2, OmniPath ligrecextra, Pavlicev 2017, Ramilowski 2015, connectomeDB2020, iTALK; GALANIN signalling; secreted signaling; Signaling by Galanin; ligand-receptor; secreted ligand; literature supported; stimulation; PMID 23233848, 10689365, 15944009
3. (-)-Morphine: listed by MetaLinksDB; metabolite binding; score 491
4. 2-Arachidonyl Glycerol ether: listed by MetaLinksDB; metabolite binding; score 205
5. AGT (Angiotensinogen): listed by NicheNet v1; predicted
6. ANXA1 (Annexin A1): listed by NicheNet v1; predicted
7. APLN (Apelin): listed by NicheNet v1; predicted
8. APP (Amyloid-beta precursor protein): listed by NicheNet v1; predicted
9. Acetaldehyde: listed by MetaLinksDB; metabolite binding; score 322
10. Acetylcholine: listed by MetaLinksDB; metabolite activation; score 948
11. Adenosine: listed by MetaLinksDB; metabolite binding; score 921
12. Alfentanil: listed by MetaLinksDB; metabolite binding; score 273
13. Amitriptyline: listed by MetaLinksDB; metabolite binding; score 286
14. Amoxapine: listed by MetaLinksDB; metabolite binding; score 214
15. Amphetamine: listed by MetaLinksDB; metabolite binding; score 338
16. Anandamide: listed by MetaLinksDB; metabolite binding; score 211
17. C3 (Complement C3): listed by NicheNet v1; predicted
18. C5 (Complement C5): listed by NicheNet v1; predicted
19. CCL19 (C-C motif chemokine 19): listed by NicheNet v1; predicted
20. CCL20 (C-C motif chemokine 20): listed by NicheNet v1; predicted
21. CCL21 (C-C motif chemokine 21): listed by NicheNet v1; predicted
22. CCL25 (C-C motif chemokine 25): listed by NicheNet v1; predicted
23. CCL27 (C-C motif chemokine 27): listed by NicheNet v1; predicted
24. CCL28 (C-C motif chemokine 28): listed by NicheNet v1; predicted
25. CCL5 (C-C motif chemokine 5): listed by NicheNet v1; predicted
26. CORT (Cortistatin): listed by NicheNet v1; predicted
27. CXCL10 (C-X-C motif chemokine 10): listed by NicheNet v1; predicted
28. CXCL11 (C-X-C motif chemokine 11): listed by NicheNet v1; predicted
29. CXCL12 (Stromal cell-derived factor 1): listed by NicheNet v1; predicted
30. CXCL13 (C-X-C motif chemokine 13): listed by NicheNet v1; predicted
31. CXCL16 (C-X-C motif chemokine 16): listed by NicheNet v1; predicted
32. CXCL2 (C-X-C motif chemokine 2): listed by NicheNet v1; predicted
33. CXCL3 (C-X-C motif chemokine 3): listed by NicheNet v1; predicted
34. CXCL5 (C-X-C motif chemokine 5): listed by NicheNet v1; predicted
35. CXCL6 (C-X-C motif chemokine 6): listed by NicheNet v1; predicted
36. CXCL9 (C-X-C motif chemokine 9): listed by NicheNet v1; predicted
37. Carvedilol: listed by MetaLinksDB; metabolite binding; score 274
38. Chlorpromazine: listed by MetaLinksDB; metabolite binding; score 267
39. Ciprofloxacin: listed by MetaLinksDB; metabolite binding; score 282
40. Clenbuterol: listed by MetaLinksDB; metabolite binding; score 276
41. Cyclohexylamine: listed by MetaLinksDB; metabolite binding; score 307
42. D-Mannose: listed by MetaLinksDB; metabolite binding; score 322
43. Desipramine: listed by MetaLinksDB; metabolite binding; score 408
44. Dopamine: listed by MetaLinksDB; metabolite binding; score 931
45. Glycine: listed by MetaLinksDB; metabolite binding; score 360
46. HEBP1 (Heme-binding protein 1): listed by NicheNet v1; predicted
47. Histamine: listed by MetaLinksDB; metabolite binding; score 935; metabolite activation
48. INSL5 (Insulin-like peptide INSL5): listed by NicheNet v1; predicted
49. KNG1 (Kininogen-1): listed by NicheNet v1; predicted
50. MG(0:0/20:4(5Z,8Z,11Z,14Z)/0:0): listed by MetaLinksDB; metabolite binding; score 910
51. NMS (Neuromedin-S): listed by NicheNet v1; predicted
52. NMU (Neuromedin-U): listed by NicheNet v1; predicted
53. NPB (Neuropeptide B): listed by NicheNet v1; predicted
54. NPW (Neuropeptide W): listed by NicheNet v1; predicted
55. NPY (Pro-neuropeptide Y): listed by NicheNet v1; predicted
56. Norepinephrine: listed by MetaLinksDB; metabolite binding; score 943
57. Nortriptyline: listed by MetaLinksDB; metabolite binding; score 286
58. Oxymetazoline: listed by MetaLinksDB; metabolite binding; score 270
59. PA(16:0/16:0): listed by MetaLinksDB; metabolite binding; score 322
60. PDYN (Proenkephalin-B): listed by NicheNet v1; predicted
61. PE(16:0/16:0): listed by MetaLinksDB; metabolite binding; score 322
62. PENK (Proenkephalin-A): listed by NicheNet v1; predicted
63. PF4 (Platelet factor 4): listed by NicheNet v1; predicted
64. PMCH (Pro-MCH): listed by NicheNet v1; predicted
65. PNOC (Prepronociceptin): listed by NicheNet v1; predicted
66. POMC (Pro-opiomelanocortin): listed by NicheNet v1; predicted
67. PPBP (Platelet basic protein): listed by NicheNet v1; predicted
68. PPY (Pancreatic polypeptide prohormone): listed by NicheNet v1; predicted
69. PYY (Peptide YY): listed by NicheNet v1; predicted
70. Palmitic acid: listed by MetaLinksDB; metabolite binding; score 467; metabolite activation
71. Polyoxyethylene 40 monostearate: listed by MetaLinksDB; metabolite binding; score 287
72. Prazosin: listed by MetaLinksDB; metabolite binding; score 366
73. Prostaglandin E1: listed by MetaLinksDB; metabolite binding; score 271
74. Prostaglandin E2: listed by MetaLinksDB; metabolite binding; score 928
75. RLN3 (Relaxin-3): listed by NicheNet v1; predicted
76. Retinal: listed by MetaLinksDB; metabolite binding; score 322
77. SAA1 (Serum amyloid A-1 protein): listed by NicheNet v1; predicted
78. SST (Somatostatin): listed by NicheNet v1; predicted
79. Serotonin: listed by MetaLinksDB; metabolite binding; score 928
80. Tamsulosin: listed by MetaLinksDB; metabolite binding; score 325
81. Thioproperazine: listed by MetaLinksDB; metabolite binding; score 275
82. Thymidine: listed by MetaLinksDB; metabolite binding; score 205
83. Trazodone: listed by MetaLinksDB; metabolite binding; score 209
84. Trehalose: listed by MetaLinksDB; metabolite binding; score 322
85. Valsartan: listed by MetaLinksDB; metabolite binding; score 417; metabolite activation
86. beta-Ionone: listed by MetaLinksDB; metabolite binding; score 322